EC 3.5.3.18, dimethylargininase (SABIO-RK enzyme)
Other names: Nomega,Nomega'-dimethyl-L-arginine dimethylamidohydrolase; dimethylarginine dimethylaminohydrolase; NG,NG-dimethylarginine dimethylaminohydrolase; NG,NG-dimethyl-L-arginine dimethylamidohydrolase; omega,omega'-di-N-methyl-L-arginine dimethylamidohydrolase; Nomega,Nomega'-methyl-L-arginine dimethylamidohydrolase (incorrect)
Class: Hydrolases > Acting on carbon-nitrogen bonds, other than peptide bonds > In linear amidines

Reactions measured:
- H2O + NG,NG-Dimethyl-L-arginine <-> L-Citrulline + Dimethylamine
- H2O + N(omega)-methyl-L-Arginine <-> L-Citrulline + Methylamine